L-arginine biosynthesis in Methylorubrum populi (strain ATCC BAA-705 / NCIMB 13946 / BJ001) (Methylobacterium populi)

Class: Amino-acid biosynthesis

Sub-pathway: L-arginine from L-ornithine and carbamoyl phosphate
Step 3 of 3: Argininosuccinate lyase, gene argH (Mpop_3489), UniProt B1ZKR9, EC 4.3.2.1
  2-(N(omega)-L-arginino)succinate = fumarate + L-arginine [RHEA:24020]
  Location: Cytoplasm
  Evidence for the pathway: by sequence model
